Pathway figure: Pathways leading to the type I interferon production
Paper: Genetic associations in type I interferon related pathways with autoimmunity. Angélica M Delgado-Vega, et al. Arthritis Res Ther. 2010;12(Suppl 1):S2-S2. PMC2991775, F1
Text mining of the figure suggests these Homo sapiens genes: HMGB1, TLR4, CD14, TIRAP, IL10, TLR8, TLR7, TLR3, TLR9, TRAF3, AIM2, BTK, SPP1, TAB2, TBK1, TANK, TAB3, RNASEL, RNASE1, MAVS, FADD, EIF2A, IRF5, IRF7, IRF3
Text mining of the figure suggests these Mus musculus genes: Hmgb1, Cd14, Tirap, Il10, Tlr8, Tlr7, Tlr3, Tlr9, Traf3, Aim2, Btk, Spp1, Tab2, Tbk1, Tank, Tab3, Rnasel, Rnase1, Mavs, Fadd, Eif2a, Irf5, Irf7, Irf3, Ifna

Caption: Pathways leading to the type I interferon production. Among the family of Toll-like receptors (TLRs), TLR3, TLR4, TLR7/8 and TLR9 are known to induce production of type I interferons in various cells. Surface TLR4 recognizes lipopolysaccharides (LPS) from bacterial cell walls and trasmit the signal downstream via MyD88-dependent or MyD88-independent pathways resulting in phosphorylation, dimerization and nuclear translocation of IRF5 and IRF3, and activation of NF-κB and mitogen-activated protein kinase (MAPK) pathways. Intracellular TLR3, TLR7/8 and TLR9 residing in the endosomes are activated by viral double-stranded (ds)RNA, single-stranded RNA and unmethylated dsDNA, respectively. TLR3 signals via adaptor TRIF and activates IRF3, NF-κB and MAPK pathways. TLR7/8 and TLR9 transmit the signal via the adaptor molecule MyD88. The intracellular form of osteopontin 1 (SPP1) binds to MyD88 upon ligation of TLR9 with unmethylated CpG oligonucleotides and promotes induction of IFNα genes in mouse plasmacytoid dendritic cells (pDCs). TLR7 and TLR9 are the only receptors expressed in pDCs, while other cells contain other TLRs as well. Detection of nucleic acids by TLRs in intracellular endosomes prevents immune responses to the host self-DNA. Normally, nucleic acids released by dying necrotic or apoptotic cells undergoing rapid degradation by nucleases, DNaseI and DNaseIII (TREX1), while bacterial or viral nucleic acids are protected by the cell wall or viral capsid and could be detected by TLRs only after penetrating the cell. Breach of tolerance to self-DNA and activation of pDCs could happen if self-DNA remains undegraded due to defective function of the nucleases and meet endosomal TLR9. Cationic antimicrobial peptide LL37 and high-mobility group box 1 protein (HMGB1) released by damaged or infected cells, mainly keratinocytes and neutrophils, bind DNA making it resistant to degradation and facilitate endocytosis of DNA through the lipid rafts and receptor for advanced glycation end-products (RAGE), delivering it to TLR9. DNA/DNA-protein aggregates could be recognized by anti-DNA/anti-RNA-binding proteins (anti-RNP) antibodies produced by the autoreactive B cells. Binding of these immune complexes to the low-affinity Fcγ receptors II leads to their internalization and translocation to the endosomes containing TLR9. Viral DNAs residing in the cytoplasm could be detected by two cytoplasmic DNA sensors, DNA-dependent activator of interferon regulatory factors (DAI) and absent in melanoma 2 (AIM2), which trigger induction of type I interferon genes through TBK1-mediated and IRF3-mediated signalling. AIM2 also activates caspases 1 and 3 by recruiting adaptor ASC (apoptosis-associated speck-like protein containing a CARD) and forming an inflammasome that promotes release of IL-1β and IL-18. Two RNA helicases, retinoic acid-inducible gene 1 (RIG-1) and melanoma differentiation-associated gene 5 (MDA-5), detect viral RNAs in the cytoplasm. Activated RIG-1 and MDA-5 interact with adaptor protein MAVS anchored by its C-terminal domain to a mitochondrion. This interaction triggers signalling through TRAF3 and TRAF6 adaptors and results in activation of IRF3, IRF7 and NF-κB pathway. Autophagosomes can engulf the replicating viral RNAs and, after fusion with endosomes, present it to the TLR7/8. Viral RNAs can induce a common antiviral defence mechanism aimed at blocking viral replication through total inhibition of cellular transcription and translation. Thus, dsRNAs activate 2',5'-oligoadenylate synthase (OAS) producing 2',5'-oligoadenylates, which in turn activate the latent nuclease RNase L, resulting in the degradation of all cytoplasmic RNAs. Another pathway targets protein synthesis machinery by protein kinase dsRNA-dependent serine-threonine kinase (PKR), which inactivates the alpha subunit of initiation factor eIF2, resulting in rapid inhibition of protein translation. The latter two pathways may induce apoptosis of the infected cell. Yellow stars, genes with strong evidence for association with autoimmune diseases; black stars, genes with inconsistent association. ISG, interferon stimulated genes; PI3K, phosphoinositide 3-kinase.
